Reaction: H2O + 5'-L-Aspartyl-floxuridine <-> L-Aspartate + 5-Fluorodeoxyuridine (SABIO-RK)
MetaNetX Reaction: MNXR131308

Sus scrofa: carboxylesterase (EC 3.1.1.1), Q29550. Source: Nucleoside ester prodrug substrate specificity of liver carboxylesterase (PMID 16223870).
  - 5'-L-Aspartyl-floxuridine + H2O => L-Aspartate + 5-Fluorodeoxyuridine; tissue liver; pH 7.4, 37 °C; concentration(unknown compound) 0.044 mg/ml, kcat/Km(5'-L-Aspartyl-floxuridine) 38.33 M^-1 s^-1, Km(5'-L-Aspartyl-floxuridine) 0.003 ± 0.00017 M, kcat 0.115 ± 0.003333 s^-1, concentration(5'-L-Aspartyl-floxuridine) 7.8e-05 to 0.005 M, Vmax 5.5e-06 ± 1.667e-07 mol s^-1 g^-1